MNXR161394: Phospholipid: diacylglycerol acyltransferase (16:1(9Z)/16:1(9Z)/18:2(9Z,12Z))

Reaction: 1-20:5(5Z,8Z,11Z,14Z,17Z)-2-lysophosphatidylcholine (MNXM1091654) + Triacylglycerol (16:1(9Z)/16:1(9Z)/18:2(9Z,12Z)) (MNXM1094197) = Phosphatidylcholine(20:5(5Z,8Z,11Z,14Z,17Z)/18:2(9Z,12Z)) (MNXM1093799) + 1,2-Diacyl-sn-glycerol (dihexadec-9-enoyl, n-C16:1) (MNXM3774)
Not balanced or not checked.
Compounds:
- 1-20:5(5Z,8Z,11Z,14Z,17Z)-2-lysophosphatidylcholine (MNXM1091654; biggM:1agpc205)
- Triacylglycerol (16:1(9Z)/16:1(9Z)/18:2(9Z,12Z)) (MNXM1094197; biggM:tag1619Z1619Z182n6)
- Phosphatidylcholine(20:5(5Z,8Z,11Z,14Z,17Z)/18:2(9Z,12Z)) (MNXM1093799; biggM:pc205n3182n6)
- 1,2-Diacyl-sn-glycerol (dihexadec-9-enoyl, n-C16:1) (MNXM3774; biggM:12dgr161), C35H64O5, charge 0, SMILES CCCCCCC=CCCCCCCCC(=O)OCC(CO)OC(=O)CCCCCCCC=CCCCCCC

The same reaction in each source database:
- BiGG PLDAGAT_HDE_HDE_LNA_PC_7_c (Phospholipid: diacylglycerol acyltransferase (16:1(9Z)/16:1(9Z)/18:2(9Z,12Z))): 1-20:5(5Z,8Z,11Z,14Z,17Z)-2-lysophosphatidylcholine + Triacylglycerol (16:1(9Z)/16:1(9Z)/18:2(9Z,12Z)) = 1,2-Diacyl-sn-glycerol (dihexadec-9-enoyl, n-C16:1) + Phosphatidylcholine(20:5(5Z,8Z,11Z,14Z,17Z)/18:2(9Z,12Z))
